Protein: Gdi1 (GDP dissociation inhibitor 1)
Species: Rattus norvegicus
Database: PhosphoSitePlus regulatory sites
Protein type: G protein regulator, misc.; Motility/polarity/chemotaxis
UniProt: P50398

Modified sites with a known effect (1):
- S213 phosphorylation: INRIKLYsESLARYG | domain GDI | function: molecular association, regulation | protein binding: Rab4 (induced) | note: facilitates the membrane trafficking of AMPARs | PMID 20051515
